APOBEC3A_B (Homo sapiens): relations recorded in Comparative Toxicogenomics Database

APOBEC3A_B is affected by bisphenol A [PMID 31601247].